Regulon: RutR regulon
Species: Burkholderia cepacia AMMD
Database: RegPrecise 3
Biological process: Pyrimidine utilization
Effector: Uracil
Regulator family: TetR
Regulator locus tag: Bamb_5968
Regulog: RutR - Burkholderia
Regulator type: Transcription factor
Regulation mode: repressor (activator)
Size: 6 genes in 2 operons
Method: comparative genomics reconstruction; positions are relative to the first gene's start codon

Regulated operons:
- pydC-pydX-pydA-pydP-pydB. Site: ACCTGTCCAATCGGACAGGA at -188 (score 6.8). Genes: pydC (Bamb_5967): Beta-ureidopropionase (EC 3.5.1.6); pydX (Bamb_5966): Pyridine nucleotide-disulphide oxidoreductase associated with reductive pyrimidine catabolism; pydA (Bamb_5965): Dihydropyrimidine dehydrogenase [NADP+] (EC 1.3.1.2); Dihydroorotate dehydrogenase (EC 1.3.3.1); pydP (Bamb_5964): Pyrimidine permease in reductive pathway; pydB (Bamb_5963): Dihydropyrimidinase (EC 3.5.2.2).
- rutR. Site: TCCTGTCCGATTGGACAGGT at -195 (score 7). Genes: rutR (Bamb_5968): Transcriptional regulator RutR of pyrimidine catabolism, TetR family.
